MNXR144738: glycerol teichoic acid synthesis (no sub, n=25)

Reaction: UDP-N-acetyl-alpha-D-mannosamine (MNXM1101258) + N-acetyl-D-glucosamine (MNXM1105935) + 25 CDP-glycerol (MNXM740148) = UDP (MNXM1102128) + 25 CMP (MNXM1103302) + glycerol teichoic acid (n=25), unlinked, (MNXM11705)
Not balanced or not checked.
Compounds:
- UDP-N-acetyl-alpha-D-mannosamine (MNXM1101258; chebi:68623), C17H25N3O17P2, charge -2, SMILES CC(=O)N[C@@H]1[C@@H](OP(=O)([O-])OP(=O)([O-])OC[C@H]2O[C@@H](N3C=CC(=O)NC3=O)[C@H](O)[C@@H]2O)O[C@H](CO)[C@@H](O)[C@@H]1O
- N-acetyl-D-glucosamine (MNXM1105935; chebi:506227), C8H15NO6, charge 0, SMILES CC(=O)N[C@H]1C(O)O[C@H](CO)[C@@H](O)[C@@H]1O
- CDP-glycerol (MNXM740148; chebi:58311), C12H19N3O13P2, charge -2, SMILES NC1=NC(=O)N([C@@H]2O[C@H](COP(=O)([O-])OP(=O)([O-])OC[C@H](O)CO)[C@@H](O)[C@H]2O)C=C1
- UDP (MNXM1102128; chebi:58223), C9H11N2O12P2, charge -3, SMILES O=C1C=CN([C@@H]2O[C@H](COP(=O)([O-])OP(=O)([O-])[O-])[C@@H](O)[C@H]2O)C(=O)N1
- CMP (MNXM1103302; chebi:60377), C9H12N3O8P, charge -2, SMILES NC1=NC(=O)N([C@@H]2O[C@H](COP(=O)([O-])[O-])[C@@H](O)[C@H]2O)C=C1
- glycerol teichoic acid (n=25), unlinked, (MNXM11705; seedM:cpd16074)

The same reaction in each source database:
- ModelSEED rxn10888 (glycerol teichoic acid synthesis (no sub, n=25); TECA1S): N-Acetyl-D-glucosamine + 25 CDPglycerol + UDP-N-acetyl-D-mannosamine = UDP + 25 CMP + 26 H+ + glycerol teichoic acid (n=25), unlinked,
